Reaction class: C1b-C1c:*-C5a:C6a+X-C6a+X
KEGG reaction class RC01635 (atom-type changes at the reaction centre, the different atoms and the matched atoms)

Substrate-product pairs:
- Chloroacetic acid / 2-Chloro-3-oxoadipate

Reactions:
- 2-Chloro-3-oxoadipate <=> Chloroacetic acid + Succinate (R06855)

Pathways:
- Chlorocyclohexane and chlorobenzene degradation (rn00361)
- Metabolic pathways (rn01100)
- Microbial metabolism in diverse environments (rn01120)
